Pathway: NAD(+) biosynthesis
Organism: Bacillus anthracis (strain CDC 684 / NRRL 3495)

Class: Cofactor biosynthesis

Sub-pathway: deamido-NAD(+) from nicotinate D-ribonucleotide
Step 1 of 1: Probable nicotinate-nucleotide adenylyltransferase, gene nadD (BAMEG_4595), UniProt C3L5T6, EC 2.7.7.18
  nicotinate beta-D-ribonucleotide + ATP + H(+) = deamido-NAD(+) + diphosphate [RHEA:22860]
  Function: Catalyzes the reversible adenylation of nicotinate mononucleotide (NaMN) to nicotinic acid adenine dinucleotide (NaAD).
  Evidence for the pathway: by sequence model

Sub-pathway: NAD(+) from deamido-NAD(+) (ammonia route)
Step 1 of 1: NH(3)-dependent NAD(+) synthetase, gene nadE (BAMEG_2590), UniProt C3L5J1, EC 6.3.1.5
  deamido-NAD(+) + NH4(+) + ATP = AMP + diphosphate + NAD(+) + H(+) [RHEA:21188]
  Function: Catalyzes the ATP-dependent amidation of deamido-NAD to form NAD. Uses ammonia as a nitrogen source.
  Evidence for the pathway: by sequence model

Sub-pathway: quinolinate from iminoaspartate
Step 1 of 1: Quinolinate synthase, gene nadA (BAMEG_4694), UniProt C3L6V9, EC 2.5.1.72
  iminosuccinate + dihydroxyacetone phosphate => quinolinate + phosphate + 2 H2O + H(+) [RHEA:25888]
  Cofactors: [4Fe-4S] cluster
  Location: Cytoplasm
  Evidence for the pathway: by sequence model
